Reaction: Taxa-4(20),11(12)-dien-5alpha-acetoxy-10beta-ol <-> 10-Deacetyl-2-debenzoylbaccatin III (SABIO-RK)